S100A9 (Homo sapiens): relations recorded in PhosphoSitePlus

S100A9 has its phosphorylation controlled by MAPK14 [PMID 2478889, 15905572, 17429438, 18318008, 19367720, 19369195 and 11 more].